Equation: tetracenomycin A2 + 2 NADPH + 2 O2 + 2 H(+) = tetracenomycin C + 2 NADP(+) + H2O
Left side:
- tetracenomycin A2: CHEBI:32197; formula C23H18O8, charge 0; SMILES COC(=O)c1c(OC)cc2cc3c(c(O)c2c1C)C(=O)c1c(O)cc(OC)cc1C3=O
- 2 x NADPH [NADPH(4−)]: CHEBI:57783; formula C21H26N7O17P3, charge -4; SMILES NC(=O)C1=CN([C@@H]2O[C@H](COP(=O)([O-])OP(=O)([O-])OC[C@H]3O[C@@H](n4cnc5c(N)ncnc54)[C@H](OP(=O)([O-])[O-])[C@@H]3O)[C@@H](O)[C@H]2O)C=CC1
- 2 x O2 [dioxygen]: CHEBI:15379; formula O2, charge 0; SMILES O=O
- 2 x H(+) [hydron]: CHEBI:15378; formula H, charge 1; SMILES [H+]
Right side:
- tetracenomycin C: CHEBI:9470; formula C23H20O11, charge 0; SMILES COC(=O)c1c(OC)cc2cc3c(c(O)c2c1C)C(=O)[C@]1(O)C(=O)C=C(OC)[C@@H](O)[C@]1(O)C3=O
- H2O [water]: CHEBI:15377; formula H2O, charge 0; SMILES O
- 2 x NADP(+) [NADP(3−)]: CHEBI:58349; formula C21H25N7O17P3, charge -3; SMILES NC(=O)c1ccc[n+]([C@@H]2O[C@H](COP(=O)([O-])OP(=O)([O-])OC[C@H]3O[C@@H](n4cnc5c(N)ncnc54)[C@H](OP(=O)([O-])[O-])[C@@H]3O)[C@@H](O)[C@H]2O)c1
Reaction SMILES (left to right): COC(=O)C1=C(C)C2=C(O)/C3=C(/C=C/2C=C1OC)C(=O)C1=C(C3=O)/C(O)=C\C(OC)=C\1.NC(=O)C1=CN([C@@H]2O[C@H](COP(=O)([O-])OP(=O)([O-])OC[C@H]3O[C@@H](N4C=NC5=C4N=CN=C5N)[C@H](OP(=O)([O-])[O-])[C@@H]3O)[C@@H](O)[C@H]2O)C=CC1.NC(=O)C1=CN([C@@H]2O[C@H](COP(=O)([O-])OP(=O)([O-])OC[C@H]3O[C@@H](N4C=NC5=C4N=CN=C5N)[C@H](OP(=O)([O-])[O-])[C@@H]3O)[C@@H](O)[C@H]2O)C=CC1.O=O.O=O.[H+].[H+]>>COC(=O)C1=C(C)C2=C(O)/C3=C(/C=C/2C=C1OC)C(=O)[C@@]1(O)[C@H](O)/C(OC)=C\C(=O)[C@@]1(O)C3=O.NC(=O)C1=CC=C[N+]([C@@H]2O[C@H](COP(=O)([O-])OP(=O)([O-])OC[C@H]3O[C@@H](N4C=NC5=C4N=CN=C5N)[C@H](OP(=O)([O-])[O-])[C@@H]3O)[C@@H](O)[C@H]2O)=C1.NC(=O)C1=CC=C[N+]([C@@H]2O[C@H](COP(=O)([O-])OP(=O)([O-])OC[C@H]3O[C@@H](N4C=NC5=C4N=CN=C5N)[C@H](OP(=O)([O-])[O-])[C@@H]3O)[C@@H](O)[C@H]2O)=C1.[H]O[H]
Status: approved, chemically balanced.

Enzymes curated in Swiss-Prot (2 proteins, 2 organisms):
- Streptomyces glaucescens: tcmG (P39888; physiological direction left-to-right; experimental; PMID:11009387, PMID:7982994)
- Streptomyces olivaceus: elmG (Q9L4Y1; experimental; PMID:11009387, PMID:11325225)

Literature: PMID:11009387, PMID:11092935, PMID:7982994

Enzyme classification: EC 1.14.13.200, tetracenomycin A2 monooxygenase-diooxygenase
Cross-references: MetaCyc RXN-15434; KEGG R06704
Rhea entry RHEA:42820.
